A KEGG ortholog group

Functional classification
- KEGG Orthology (KO) > Brite Hierarchies > Protein families: metabolism > Glycosyltransferases
- Enzymes > 2. Transferases > 2.4  Glycosyltransferases > 2.4.1  Hexosyltransferases > 2.4.1.12  cellulose synthase (UDP-forming)
- Glycosyltransferases > Polysaccharide > Structural polysaccharide

Name of this ortholog: cellulose synthase A
KEGG ortholog K10999
Symbol: CESA
EC: 2.4.1.12

Genes in model organisms
- Arabidopsis thaliana (thale cress): CESA9, CESA10, IRX1, CESA1, CESA2, CEV1, CESA5, IRX3, CESA4, CESA6

Cross-references
- GO: 0005886
- TC: 4.D.3.1.4 4.D.3.1.7
- CAZy: GT2

References
- Arioli T et al. Molecular analysis of cellulose biosynthesis in Arabidopsis. Science 279:717-20 (1998) PMID:9445479
